2,4-dichlorophenol
Clarias gariepinus, Comparative Toxicogenomics Database, MeSH C004762

Interactions in context:
- [Hexachlorobenzene co-treated with Hexachlorocyclohexane co-treated with Polychlorinated Biphenyls co-treated with 2,4-dichlorophenol co-treated with 2,4,6-trichlorophenol] results in increased expression of CYP1A protein (PMID 16152969)
